2-Keto-D-gluconic acid
KEGG compound C06473
Also called: 2-Dehydro-D-gluconate; 2-Dehydro-D-gluconic acid; alpha-D-arabino-2-Hexulosonic acid

[Properties]
  Formula: C6H10O7
  Exact mass: 194.0427
  Mol weight: 194.14

[Reactions]
  D-Gluconic acid + NADP+ <=> 2-Keto-D-gluconic acid + NADPH + H+ (R01739, EC 1.1.1.215)
  D-Gluconic acid + FAD <=> 2-Keto-D-gluconic acid + FADH2 (R01741, EC 1.1.99.3)
  D-Gluconic acid + Acceptor <=> 2-Keto-D-gluconic acid + Reduced acceptor (R01742, EC 1.1.99.3)
  ATP + 2-Keto-D-gluconic acid <=> ADP + 6-Phospho-2-dehydro-D-gluconate (R02658, EC 2.7.1.13)
  2-Keto-D-gluconic acid <=> 2-Dehydro-D-glucono-1,5-lactone + H2O (R02659)
  2-Keto-D-gluconic acid + NADP+ <=> 2,5-Didehydro-D-gluconate + NADPH + H+ (R05823, EC 1.1.1.274)
  2-Keto-D-gluconic acid + Acceptor <=> 2,5-Didehydro-D-gluconate + Reduced acceptor (R07153, EC 1.1.99.4)

[Pathways]
  Pentose phosphate pathway (map00030)
  Metabolic pathways (map01100)
  Microbial metabolism in diverse environments (map01120)

[Classification]
  Compounds with biological roles > Carbohydrates > Monosaccharides > Sugar acids

[Cross-references]
  CAS: 669-90-9
  PubChem: 8705
  ChEBI: 27469
  PDB-CCD: 8YV[PDBj]
  J-GLOBAL: J117.707I
